Pathway figure: Polymers as Versatile Players in the Stabilization, Capping, and Design of Inorganic Nanostructures
Paper: Polymers as Versatile Players in the Stabilization, Capping, and Design of Inorganic Nanostructures. Nery M. Aguilar, et al. ACS Omega. 2021 Dec 28;6(51):35196-35203. PMC8717372, F1

Caption: Representation of the synthesis pathway of poly(2-hydroxyethyl methacrylate)-graft-(poly(acrylic acid)-block-partially cross-linked polystyrene (PHEMA-g-(PAA-b-cPS) using the ATRP technique and a hydrolysis reaction to generate the active sites that allow the nucleation and growth of QDs. Reprinted with permission from ref (). Copyright, 2019 American Chemical Society.
